2',5'-phosphodiesterase
KEGG ortholog K19612
Symbol: PDE12
EC: 3.1.13.4, 3.1.4.-

## Functional classification
* KEGG Orthology (KO) > Brite Hierarchies > Protein families: genetic information processing > Messenger RNA biogenesis
* KEGG Orthology (KO) > Brite Hierarchies > Protein families: genetic information processing > Mitochondrial biogenesis
* Enzymes > 3. Hydrolases > 3.1  Acting on ester bonds > 3.1.13  Exoribonucleases producing 5'-phosphomonoesters > 3.1.13.4  poly(A)-specific ribonuclease
* Messenger RNA biogenesis > Eukaryotic type > mRNA degradation factors > 3'-5' decay > Other 3'-5' decay factors
* Mitochondrial biogenesis > Mitochondrial DNA transcription, translation, and replication factors > Mitochondrial transcription and translation factors > Other mitochondrial DNA transcription and translation factors

## Genes in model organisms
* Homo sapiens (human): PDE12
* Mus musculus (house mouse): Pde12
* Drosophila melanogaster (fruit fly): CG31759
* Caenorhabditis elegans (nematode): pde-12
* Rattus norvegicus (rat): Pde12
* Danio rerio (zebrafish): pde12

## Cross-references
* GO: 0004535

## References
* Poulsen JB et al. Human 2'-phosphodiesterase localizes to the mitochondrial matrix with a putative function in mitochondrial RNA turnover. Nucleic Acids Res 39:3754-70 (2011) doi:10.1093/nar/gkq1282
